Molecular mechanisms underlying TRIM25-regulated DOX-induced cardiotoxicity
Tripartite motif 25 ameliorates doxorubicin-induced cardiotoxicity by degrading p85α. Yihui Shen, et al. Cell Death Dis. 2022 Jul;13(7):643. PMC9308790, F8

A schematic model illustrating that TRIM25 regulates the p85α/XBP-1s/CHOP signaling pathway under ER stress to decrease myocardial apoptosis. TRIM25, which is downregulated after treatment with DOX, could alleviate ER stress by targeting p85α for ubiquitination and degradation, leading to increased XBP-1s transferring to the nucleus.

Candidate Homo sapiens genes, from OCR of the figure and alias matching: ATF6, XBP1, TRIM25
